Nr0b2: innate immunity interactions
Curated in InnateDB. Organism: Mus musculus.

- Lilrb3 interacts with Nr0b2 (physical association). coimmunoprecipitation, macrophage, bone marrow, PMID 19687229
- Nr0b2 interacts with Rela (physical association). anti bait coimmunoprecipitation, macrophage, ascites, PMID 21725320; affinity chromatography technology, PMID 21725320
- Traf6 interacts with Nr0b2 (physical association). anti bait coimmunoprecipitation, macrophage, ascites, PMID 21725320; affinity chromatography technology, PMID 21725320; affinity chromatography technology, PMID 14500659